AGAP1-IT1 (Homo sapiens): relations recorded in Comparative Toxicogenomics Database

AGAP1-IT1 is affected by rotenone [PMID 29955902].